# References for The Folate Receptor (FR) Family (TC 9.B.92)

Foraker, A.B., C.M. Khantwal, and P.W. Swaan. (2003). Current perspectives on the cellular uptake and trafficking of riboflavin. Adv Drug Deliv Rev 55: 1467-1483.
Jones, S.K., A. Sarkar, D.P. Feldmann, P. Hoffmann, and O.M. Merkel. (2017). Revisiting the value of competition assays in folate receptor-mediated drug delivery. Biomaterials 138: 35-45.
Kelley, R.A., M.R. Al-Ubaidi, and M.I. Naash. (2015). Retbindin is an extracellular riboflavin-binding protein found at the photoreceptor/retinal pigment epithelium interface. J. Biol. Chem. 290: 5041-5052.
Sabetian, S., M.S. Shamsir, and M. Abu Naser. (2014). Functional features and protein network of human sperm-egg interaction. Syst Biol Reprod Med 60: 329-337.
White, H.B., 3rd and A.H. Merrill, Jr. (1988). Riboflavin-binding proteins. Annu. Rev. Nutr. 8: 279-299.
Yasuda, S., S. Hasui, M. Kobayashi, S. Itagaki, T. Hirano, and K. Iseki. (2008). The mechanism of carrier-mediated transport of folates in BeWo cells: the involvement of heme carrier protein 1 in placental folate transport. Biosci. Biotechnol. Biochem. 72: 329-334.